Biosynthesis of secondary metabolites (part 29 of 29)
KEGG reference pathway map01110

Further reactions:
Reaction R10886: C20912 <=> C20913.
Reaction R10888: C20914 + L-Threonine <=> C20915.
Reaction R11499: Valienol 7-phosphate <=> Valienol 1-phosphate.
Reaction R11641: (Z)-2-Methylpropanal oxime <=> Isobutyronitrile + H2O [EC 1.14.14.41]. Catalysed by (E)-2-methylbutanal oxime monooxygenase (CYP71E7, K16265).
Reaction R11642: Isobutyronitrile + [Reduced NADPH---hemoprotein reductase] + Oxygen <=> Acetone cyanohydrin + [Oxidized NADPH---hemoprotein reductase] + H2O [EC 1.14.14.41]. Catalysed by (E)-2-methylbutanal oxime monooxygenase (CYP71E7, K16265).
Reaction R11683: 6-O-Methyl-N-deacetylisoipecoside aglycon <=> Protoemetine.
Reaction R11695: 4'-O-Desmethylpapaveroxine <=> Narcotoline hemiacetal. Non-enzymatic.
Reaction R12094: Chanoclavine-I aldehyde + H+ <=> 6,8-Dimethyl-6,7,8,9-tetradehydroergoline + H2O. Non-enzymatic.
Reaction R12135: Crocetin dialdehyde <=> Crocetin.
Reaction R12140: (9Z,15Z)-(13S)-12,13-Epoxyoctadeca-9,11,15-trienoic acid + H2O <=> 9-Hydroxy-12-oxo-10(E),15(Z)-octadecadienoic acid. Non-enzymatic.
Reaction R12145: Coniferyl alcohol <=> (-)-Pinoresinol.
Reaction R12310: 2,4-Dihydroxycinnamoyl-CoA <=> Umbelliferone + CoA. Non-enzymatic.
Reaction R12628: 8-Methyl-6-nonenoic acid <=> (6E)-8-Methylnon-6-enoyl-CoA.
Reaction R12697: 12,18-Didecarboxysiroheme <=> Dihydro-heme d1.
Reaction R12829: Paspalic acid <=> Lysergic acid.
Reaction R12830: Lysergic acid <=> Ergotamine.
Reaction R12835: 11-Carbonyl-2beta,20beta-dihydroxycucurbitadienol <=> Cucurbitacin D.
Reaction R12836: 11-Carbonyl-2beta,20beta-dihydroxycucurbitadienol <=> Cucurbitacin I.
Reaction R12837: 19,25-Dihydroxycucurbitadienol <=> Deacetylcucurbitacin C.
Reaction R12839: Osthenol <=> (+)-Columbianetin.
Reaction R12844: S-Adenosyl-L-methionine + Esculetin <=> S-Adenosyl-L-homocysteine + Scopoletin [EC 2.1.1.-].
Reaction R12882: Bergapten <=> Bergamottin.
Reaction R12884: (2E)-3-(4-Hydroxyphenyl)-2-isocyanoprop-2-enoate <=> Paerucumarin. Catalysed by paerucumarin biosynthesis protein PvcC (pvcC, K25524); paerucumarin biosynthesis protein PvcD (pvcD, K25525).
Reaction R12957: L-Tryptophan <=> 3-(Aminomethyl)indole.
Reaction R12993: 2 p-Coumaroylagmatine <=> Hordatine A.
Reaction R12994: 2 Feruloylagmatine <=> Hordatine B.
Reaction R13261: Long-chain acyl-[acyl-carrier protein] + NAD+ <=> Long-chain trans-2-enoyl-[acyl-carrier protein] + NADH + H+ [EC 1.3.1.118]. Catalysed by meromycolic acid enoyl-[acyl-carrier protein] reductase (inhA, K11611).
Reaction R13456: 5-Methoxy-2-methyl-3-(all-trans-polyprenyl)benzene-1,4-diol <=> 2-Polyprenyl-3-methyl-6-methoxy-1,4-benzoquinone + 2 H+ + 2 e-.
Reaction R13458: Long-chain aldehyde <=> Primary alcohol.
Reaction R13493: Taxa-4(20),11(12)-dien-5alpha-yl acetate + [Reduced NADPH---hemoprotein reductase] + Oxygen <=> 5,20-Epoxytaxa-11-en-4alpha-yl acetate + [Oxidized NADPH---hemoprotein reductase] + H2O [EC 1.14.14.191]. Enzyme: taxane oxetanase 1.
Reaction R13494: 10-Deacetyl-1-deoxybaccatin III + [Reduced NADPH---hemoprotein reductase] + Oxygen <=> 10-Deacetylbaccatin III + [Oxidized NADPH---hemoprotein reductase] + H2O [EC 1.14.14.192]. Enzyme: taxoid 1beta-hydroxylase.
Reaction R13543: Ecgonone <=> Tropinone + CO2. Non-enzymatic.
Reaction R13544: 1-Methylpyrrolinium + 3-Oxoglutarate <=> 4-(1-Methyl-2-pyrrolidinyl)-3-oxobutanoate + CO2 + H+. Non-enzymatic.
Reaction R13563: (11R)-Carlactonoic acid <=> 5-Deoxystrigol. Catalysed by 5-deoxystrigol synthase (CYP722C, K28537).
Reaction R13583: N-Citryl-ethanolamine + L-Alanine + ATP <=> Alanyl-O-citryl-aminoehanol + Orthophosphate + ADP [EC 6.3.2.-]. Catalysed by O-citryl-ethanolamine-alanine ligase (pvsA, K28706).
Reaction R13589: N1-Hydroxy-N1-succinylputrescine + Oxygen + NADH <=> 4-[[(3S)-4-Amino-3-hydroxybutyl]-hydroxyamino]-4-oxobutanoic acid + H2O + NAD+ [EC 1.14.13.-]. Catalysed by hydroxy-succinyl-putrescine oxygenase (alcE, K28699).
Reaction R13590: N1-Hydroxy-N1-succinylputrescine + Oxygen + NADPH <=> 4-[[(3S)-4-Amino-3-hydroxybutyl]-hydroxyamino]-4-oxobutanoic acid + H2O + NADP+ [EC 1.14.13.-]. Catalysed by hydroxy-succinyl-putrescine oxygenase (alcE, K28699).
Reaction R13592: Pre-alcaligin + ATP <=> Alcaligin + Diphosphate + AMP [EC 6.3.2.-]. Catalysed by alcaligin synthetase (alcC, K28700).
Reaction R13596: N4-Acetyl-N4-hydroxy-1-aminopropane + N1-Citryl-N4-acetyl-N4-hydroxy-1-aminopropane + ATP <=> Schizokinen + Diphosphate + AMP [EC 6.3.2.-]. Catalysed by schizokinen synthase (rhbF, K28696).
Reaction R13634: 5-Bromo-L-tryptophan + Oxygen <=> 5-Bromoskatole + Cyanide ion + CO2 + Hydrogen peroxide + H+ [EC 1.3.3.18]. Catalysed by 5-bromoskatole synthase (sktA, K28725).
Reaction R13792: Sinigrin-6-phosphate + H2O <=> Allyl isothiocyanate + Sulfate + D-Glucose 6-phosphate [EC 3.2.1.86]. Catalysed by 6-phospho-beta-glucosidase (bglA, K01223).

Other orthologs on the map:
nitric-oxide synthase, bacterial (nos, K00491) [EC 1.14.14.47]
homospermidine synthase (hss, K00808) [EC 2.5.1.44]
pyruvate, orthophosphate dikinase (ppdK, K01006) [EC 2.7.9.1]
pyruvate decarboxylase (PDC, pdc, K01568) [EC 4.1.1.1]
thiosulfate sulfurtransferase (glpE, K02439) [EC 2.8.1.1]
phosphate acyltransferase (plsX, K03621) [EC 2.3.1.274]
[amino group carrier protein]-L-2-aminoadipate/L-glutamate 6-kinase (lysZ, argB, K05828) [EC 2.7.2.17, 2.7.2.19]
[amino group carrier protein]-6-phospho-L-2-aminoadipate/5-phospho-L-glutamate reductase (lysY, argC, K05829) [EC 1.2.1.103, 1.2.1.106]
[amino-group carrier protein]-gamma-(L-lysyl/L-ornithyl)-L-glutamate aminotransferase (lysJ, argD, K05830) [EC 2.6.1.118, 2.6.1.124]
D-sorbitol/glycerol dehydrogenase (acceptor) large subunit (sldA, K08261) [EC 1.1.99.21, 1.1.99.22]
mycobacterial beta-ketoacyl-[acyl-carrier protein] synthase III (mtfabH, K11608) [EC 2.3.1.301]
N-carbamoylputrescine amidase (aguB, K12251) [EC 3.5.1.53]
polyketide synthase 13 (pks13, K12437)
deacetylcephalosporin-C acetyltransferase (cefG, K12747) [EC 2.3.1.175]
dihydrolipoamide dehydrogenase-binding protein of pyruvate dehydrogenase complex (PDHX, K13997)
PHYB activation tagged suppressor 1 (CYP734A1, BAS1, K15639) [EC 1.14.-.-]
Golgi-resident PAP phosphatase (IMPAD1, IMPA3, K15759) [EC 3.1.3.7]
regulatory peptide CiaX (ciaX, K15860)
isopenicillin-N N-acyltransferase like protein (IAL, K19200)
enduracididine beta-hydroxylase (mppO, K20157) [EC 1.14.11.40]
L-arginine hydroxylase (vioC, K20612) [EC 1.14.11.41]
phenylalanine aminomutase (L-beta-phenylalanine forming) (PAM, K20709) [EC 5.4.3.10]
carlactone C-19 oxidase (CYP711A1, K20771) [EC 1.14.-.-]
enediyne biosynthesis protein E2 (sgcE2, ncsE2, K21160)
enediyne biosynthesis protein E3 (sgcE3, ncsE3, K21161)
enediyne biosynthesis protein E4 (sgcE4, ncsE4, K21162)
enediyne biosynthesis protein E5 (sgcE5, ncsE5, K21163)
enediyne biosynthesis protein E7 (sgcE7, ncsE7, K21164)
enediyne biosynthesis protein E8 (sgcE8, ncsE8, K21165)
enediyne biosynthesis protein E9 (sgcE9, ncsE9, K21166)
enediyne biosynthesis protein E11 (sgcE11, ncsE11, K21167)
enediyne biosynthesis protein CalE1 (calE1, K21168)
enediyne biosynthesis protein CalE2 (calE2, K21169)
enediyne biosynthesis protein CalE3 (calE3, K21170)
enediyne biosynthesis protein CalE4 (calE4, K21171)
enediyne biosynthesis protein CalE5 (calE5, K21172)
methionine gamma-lyase (calE6, K21173)
enediyne biosynthesis protein CalE9 (calE9, K21174)
flavin reductase (NADH) (ctcQ, K21297) [EC 1.5.1.36]
glucosinolate gamma-glutamyl hydrolase (GGP, K22314) [EC 3.4.19.16]
aliphatic glucosinolate S-oxygenase (GS-OX, K22324) [EC 1.14.13.237]
trehalose 6-phosphate synthase complex regulatory subunit (TSL1, TPS3, K22337)
L-tyrosine isonitrile desaturase/decarboxylase (pvcB, K22874) [EC 1.14.20.9, 1.14.20.10]
L-tyrosine isonitrile synthase (pvcA, K22952) [EC 4.1.99.24]
mannosyl-glycoprotein endo-beta-N-acetylglucosaminidase (lytD, lytB, K23989) [EC 3.2.1.96]
aryl carrier protein AsbD (asbD, K24111)
2-(all-trans-polyprenyl)phenol 6-hydroxylase (prephenate) accessory factor UbiT (ubiT, K24843)
phenyl-N-(sulfonatooxy)methanimidothioate sulfolyase (TFP, K26382) [EC 4.8.1.7]
N-(sulfonatooxy)prop-2-enimidothioate sulfolyase (TFP, K26383) [EC 4.8.1.8]
beta-colubrine 11-hydroxylase (K27788) [EC 1.14.14.190]
rhazimal synthase (RHS, K27859) [EC 1.14.14.187]
ornithine cyclodeaminase (K28013) [EC 4.3.1.12]
hydroxy-1-aminopropane acyltransferase (rhbD, K28694) [EC 2.3.1.-]
N1-citryl-N4-acetyl-N4-hydroxy-1-aminopropane synthase (rhbC, K28695) [EC 6.3.2.-]
hydroxyputrescine acyltransferase (pubB, K28697) [EC 2.3.1.-]
putrebactin synthase (pubC, K28698) [EC 6.3.2.63]
N-citrylornithine/rhizoferrin synthase (fslA, figA, K28702) [EC 6.3.2.-]
N-citrylornithine decarboxylase (fslC, figC, K28703) [EC 4.1.1.-]
O-citrylserine synthase (acsD, pvsD, K28704) [EC 6.3.2.-]
putative citryl serine decarboxylase (acsE, pvsE, K28705) [EC 4.1.1.-]
vibrioferrin synthase (pvsB, K28707) [EC 6.3.2.-]
hydroxyputrescine acyltransferase (alcB, K28708) [EC 2.3.1.-]
D-sorbitol/glycerol dehydrogenase (acceptor) small subunit (sldB, K28751) [EC 1.1.99.21, 1.1.99.22]
coniferin beta-glucosidase (K28924) [EC 3.2.1.126]
hercynine sulfurtransferase (eanB, K28982) [EC 2.8.1.-]
copalyl diphosphate synthase (CPS, K28987) [EC 5.5.1.12]
miltiradiene synthase (KSL, K28988) [EC 4.2.3.131]
pyrethrolone synthase (CYP82Q3, PYS, K29094)
chrysanthemol 10-hydroxylase (CYP71BZ1, CHH, K29096)
chrysanthemol dehydrogenase (ADH2, K29097) [EC 1.1.1.-]
chrysanthemal dehydrogenase (ALDH1, K29098) [EC 1.2.1.-]
GDSL lipase (GLIP, K29100)
acetylserotonin O-methyltransferase (MTS1, K29202) [EC 2.1.1.4]
tyramine/mescaline N-methyltransferase (NMT, K29213) [EC 2.1.1.27, 2.1.1.-]
tyramine/3-methoxytyramine hydroxylase (CYP76AD131, K29214) [EC 1.14.-.-]
dopamine/3-methoxy-4,5-dihydroxyphenethylamine O-methyltransferase (OMT2_6, K29215) [EC 2.1.1.-]
3,5-dimethoxy-4-hydroxyphenethylamine/3-methoxy-4,5-dihydroxyphenethylamine 4-O-methyltransferase (OMT10, K29216) [EC 2.1.1.-]
2-oxoglutarate-dependent dioxygenase (AOP2, K29295) [EC 1.14.11.-]

Other compounds on the map:
Viomycin (C01540)
Hemoglobin (C01708)
Cinnamyl alcohol (C02394)
N-Methyltyramine (C02442)
Benzyl thiocyanate (C02660)
2-Heptyl-4-hydroxyquinoline-N-oxide (C04284)
3-Methoxytyramine (C05587)
Oxyhemoglobin (C05781)
Polyprenol (C06081)
Hygrine (C06179)
Hordenine (C06199)
Cuscohygrine (C06521)
Mescaline (C06546)
Vancomycin (C06689)
Actinorhodin (C06691)
Vibriobactin (C06769)
Granaticin (C06799)
Lysergic acid (C07541)
Ergotamine (C07544)
Pyrethrin I (C07594)
Ginkgolide A (C07601)
Gentamicin C1 (C07656)
Gossypol (C07667)
Secalciferol (C07712)
Hordatine A (C08307)
Hordatine B (C08308)
N-Methylmescaline (C08310)
Glucocochlearin (C08407)
Glucoerucin (C08409)
Glucoiberin (C08411)
Gluconasturtiin (C08417)
Glucoputranjivin (C08418)
Sinalbin (C08426)
Esculetin (C09263)
Chrysanthemic acid (C09842)
alpha-Pinene (C09880)
Pyrethrin II (C09894)
Dihydroanhydropodorhizol (C10557)
Steganacin (C10886)
C-1027 Chromophore (C11438)
Aromatized C-1027 chromophore (C11442)
Chloroeremomycin (C12014)
Pyochelin (C12037)
Yersiniabactin (C12038)
Neocarzinostatin chromophore (C12049)
Crinine (C12162)
Mycobactin S (C12216)
Corynebactin (C12219)
Anhalamine (C12231)
7,8-Dihydro-beta-carotene (C16291)
Traumatic acid (C16308)
(+)-7-Isomethyljasmonate (C16318)
2-(3'-Methylthio)propylmalic acid (C17214)
3-(3'-Methylthio)propylmalic acid (C17215)
2-Oxo-6-methylthiohexanoic acid (C17216)
Dihomomethionine (C17217)
5-Methylthiopentanaldoxime (C17245)
4-Methylthiobutyl-desulfoglucosinolate (C17248)
2-Methylpropyl glucosinolate (C17256)
Northienamycin (C17369)
Gentamicin C2b (C17706)
Dihydrogranaticin (C18359)
Nogalamycin (C18633)
(R)-DNPA (C18835)
Allyl isothiocyanate (C19317)
Diketone (C19630)
26-Hydroxybrassinolide (C19874)
C20818 (C20818)
C20821 (C20821)
C20822 (C20822)
C20823 (C20823)
Dihydromonacolin L acid (C20851)
MM 42842 (C20928)
3alpha-Hydroxy-3-aminoacylmonobactamic acid (C20929)
Maduropeptin chromophore (C21292)
Kedarcidin chromophore (C21301)
dTDP-4-ethylamino-3-O-methyl-2,4-dideoxy-L-threo-pentopyranose (C21356)
3-(2-Chloro-3-hydroxy-4-methoxyphenyl)-3-hydroxypropanoyl-[pcp] (C21361)
S-[(E)-N-Hydroxy(indol-3-yl)acetimidoyl]-L-glutathione (C21620)
S-[(Z)-N-Hydroxy(phenyl)acetimidoyl]-L-glutathione (C21622)
(E)-1-(L-Cysteinylglycine-S-yl)-N-hydroxy-2-(1H-indol-3-yl)ethane-1-imine (C21663)
(Z)-1-(L-Cysteinylglycine-S-yl)-N-hydroxy-2-phenylethane-1-imine (C21667)
11,20-Dihydroxyferruginol (C21830)
(2S)-3-(4-Hydroxyphenyl)-2-isocyanopropanoate (C21889)
(2E)-3-(4-Hydroxyphenyl)-2-isocyanoprop-2-enoate (C21891)
Bergamottin (C22152)
Paerucumarin (C22449)
Prop-2-enylthiocyanate (C22642)
N-Hydroxyputrescine (C22888)
Pre-putrebactin (C22912)
Putrebactin (C22913)
N1-Hydroxy-N1-succinylputrescine (C22914)
10-Deacetyl-1-deoxybaccatin III (C23034)
C23073 (C23073)
O-Citrylserine (C23083)
N-Citryl-ethanolamine (C23084)
Diaminobutyryl-citryl-ethanolamine (C23085)
alpha-Ketoglutaryl-diaminobutyryl-citryl-ethanolamine (C23086)
Diaminobutyryl-citryl-ethanolamino-alpha-ketoglutarate (C23087)
Achromobactin (C23088)
Vibrioferrin (C23089)
4-[[(3S)-4-Amino-3-hydroxybutyl]-hydroxyamino]-4-oxobutanoic acid (C23090)
Alcaligin (C23091)
N4-Hydroxy-1-aminopropane (C23095)
N4-Acetyl-N4-hydroxy-1-aminopropane (C23096)
N1-Citryl-N4-acetyl-N4-hydroxy-1-aminopropane (C23097)
Schizokinen (C23098)
Rhizobactin 1021 (C23099)
Alanyl-O-citryl-aminoehanol (C23100)
Rhizoferrin (C23102)
N-Citryputrescine (C23103)
N-Citrylornithine (C23104)
Pre-alcaligin (C23105)
5-Bromoskatole (C23129)
iso-12-OPDA (C23138)
3,7-Didehydrojasmonate (C23139)
Pyrethrolone (C23141)
Chrysanthemal (C23143)
Chrysanthemoyl-CoA (C23144)
10-Carboxychrysanthemol (C23145)
10-Carboxychrysanthemal (C23146)
Pyrethroyl-CoA (C23149)
3-Methoxy-4,5-dihydroxyphenethylamine (C23186)
3,5-Dimethoxy-4-hydroxyphenethylamine (C23187)
3,4-Dimethoxy-5-hydroxyphenethylamine (C23188)
5-Methylthiopentylthiohydroximate (C23230)
6-Hydroxyallocryptopine (C23232)
(E)-1-(Glutathione-S-yl)-omega-(methylthio)butylhydroximate (C23235)
(E)-1-(Glutathione-S-yl)-omega-(methylthio)pentylhydroximate (C23236)
(E)-1-(L-Cysteinylglycine-S-yl)-N-hydroxy-omega-(methylsulfanyl)butan-1-imine (C23237)
(E)-1-(L-Cysteinylglycine-S-yl)-N-hydroxy-omega-(methylsulfanyl)pentan-1-imine (C23238)

Modules:
Lysine biosynthesis, DAP aminotransferase pathway, aspartate => lysine (M00527)
Tocopherol/tocotorienol biosynthesis, homogentisate + phytyl/geranylgeranyl-PP => tocopherol/tocotorienol (M00112)
Jasmonic acid biosynthesis (M00113)
Valine/isoleucine biosynthesis, pyruvate => valine / 2-oxobutanoate => isoleucine (M00019)
Cysteine biosynthesis, serine => cysteine (M00021)
Shikimate pathway, phosphoenolpyruvate + erythrose-4P => chorismate (M00022)
Tryptophan biosynthesis, chorismate => tryptophan (M00023)
Phenylalanine biosynthesis, chorismate => phenylpyruvate => phenylalanine (M00024)
Riboflavin biosynthesis, plants and bacteria, GTP => riboflavin/FMN/FAD (M00125)
Ethylene biosynthesis, methionine => ethylene (M00368)
C10-C20 isoprenoid biosynthesis, bacteria (M00364)
C10-C20 isoprenoid biosynthesis, archaea (M00365)
C10-C20 isoprenoid biosynthesis, plants (M00366)
C10-C20 isoprenoid biosynthesis, non-plant eukaryotes (M00367)
Histidine biosynthesis, PRPP => histidine (M00026)
Glucosinolate biosynthesis, tryptophan => glucobrassicin (M00370)
Tyrosine biosynthesis, chorismate => arogenate => tyrosine (M00040)
Flavanone biosynthesis, phenylalanine => naringenin (M00137)
Flavonoid biosynthesis, naringenin => pelargonidin (M00138)
Monolignol biosynthesis, phenylalanine/tyrosine => monolignol (M00039)
Castasterone biosynthesis, plants, campesterol => castasterone (M00371)
Glyoxylate cycle (M00012)
Abscisic acid biosynthesis, plants, 9'-cis-neoxanthin/9-cis-violaxanthin => abscisic acid (M00372)
Ascorbate biosynthesis, plants, fructose-6P => ascorbate (M00114)
Menaquinone biosynthesis, chorismate (+ polyprenyl-PP) => menaquinol (M00116)
Ubiquinone biosynthesis, prokaryotes, chorismate (+ polyprenyl-PP) => ubiquinol (M00117)
Pantothenate biosynthesis, valine/L-aspartate => pantothenate (M00119)
Cyanogenic glycoside biosynthesis, tyrosine => dhurrin (M00369)
Ergocalciferol biosynthesis, FPP => ergosterol/ergocalciferol (M00102)
Threonine biosynthesis, aspartate => homoserine => threonine (M00018)
Heme biosynthesis, plants and bacteria, glutamate => heme (M00121)
Penicillin biosynthesis, aminoadipate + cycteine + valine => penicillin (M00672)
Cephamycin C biosynthesis, aminoadipate + cycteine + valine => cephamycin C (M00673)
Clavaminate biosynthesis, arginine + glyceraldehyde-3P => clavaminate (M00674)
C5 isoprenoid biosynthesis, mevalonate pathway (M00095)
C5 isoprenoid biosynthesis, non-mevalonate pathway (M00096)
Lycopene biosynthesis, geranylgeranyl-PP => lycopene (M00097)
Nocardicin A biosynthesis, L-pHPG + arginine + serine => nocardicin A (M00736)
Type II polyketide backbone biosynthesis, acyl-CoA + malonyl-CoA => polyketide (M00778)
Dihydrokalafungin biosynthesis, octaketide => dihydrokalafungin (M00779)
Tetracycline/oxytetracycline biosynthesis, pretetramide => tetracycline/oxytetracycline (M00780)
Nogalavinone/aklavinone biosynthesis, deoxynogalonate/deoxyaklanonate => nogalavinone/aklavinone (M00781)
Mithramycin biosynthesis, 4-demethylpremithramycinone => mithramycin (M00782)
Tetracenomycin C/8-demethyltetracenomycin C biosynthesis, tetracenomycin F2 => tetracenomycin C/8-demethyltetracenomycin C (M00783)
Elloramycin biosynthesis, 8-demethyltetracenomycin C => elloramycin A (M00784)
Erythromycin biosynthesis, propanoyl-CoA + methylmalonyl-CoA => deoxyerythronolide B => erythromycin A/B (M00774)
Photorespiration (M00532)
Trehalose biosynthesis, D-glucose-1P => trehalose (M00565)
Paspaline biosynthesis, geranylgeranyl-PP + indoleglycerol phosphate => paspaline (M00661)
Carbapenem-3-carboxylate biosynthesis, pyrroline-5-carboxylate + malonyl-CoA => carbapenem-3-carboxylate (M00675)
Leucine biosynthesis, 2-oxoisovalerate => 2-oxoisocaproate (M00432)
Tylosin biosynthesis, methylmalonyl-CoA + malonyl-CoA => tylactone => tylosin (M00773)
Oleandomycin biosynthesis, malonyl-CoA + methylmalonyl-CoA => 8,8a-deoxyoleandolide => oleandomycin (M00775)
Pikromycin/methymycin biosynthesis, methylmalonyl-CoA + malonyl-CoA => narbonolide/10-deoxymethynolide => pikromycin/methymycin (M00776)
Avermectin biosynthesis, 2-methylbutanoyl-CoA/isobutyryl-CoA => 6,8a-Seco-6,8a-deoxy-5-oxoavermectin 1a/1b aglycone => avermectin A1a/B1a/A1b/B1b (M00777)
Chlortetracycline biosynthesis, pretetramide => chlortetracycline (M00823)
Neocarzinostatin naphthoate moiety biosynthesis, malonyl-CoA => 2-hydroxy-5-methyl-1-naphthoate => 2-hydroxy-7-methoxy-5-methyl-1-naphthoyl-CoA (M00830)
C5 isoprenoid biosynthesis, mevalonate pathway, archaea (M00849)
Roseoflavin biosynthesis, FMN => roseoflavin (M00890)
Heme biosynthesis, animals and fungi, glycine => heme (M00868)
9-membered enediyne core biosynthesis, malonyl-CoA => 3-hydroxyhexadeca-4,6,8,10,12,14-hexaenoyl-ACP => 9-membered enediyne core (M00824)
10-membered enediyne core biosynthesis, malonyl-CoA => 3-hydroxyhexadeca-4,6,8,10,12,14-hexaenoyl-ACP => 10-membered enediyne core (M00825)
C-1027 beta-amino acid moiety biosynthesis, tyrosine => 3-chloro-4,5-dihydroxy-beta-phenylalanyl-PCP (M00827)
Maduropeptin beta-hydroxy acid moiety biosynthesis, tyrosine => 3-(4-hydroxyphenyl)-3-oxopropanoyl-PCP (M00828)
3,6-Dimethylsalicylyl-CoA biosynthesis, malonyl-CoA => 6-methylsalicylate => 3,6-dimethylsalicylyl-CoA (M00829)
Kedarcidin 2-hydroxynaphthoate moiety biosynthesis, malonyl-CoA => 3,6,8-trihydroxy-2-naphthoate => 3-hydroxy-7,8-dimethoxy-6-isopropoxy-2-naphthoyl-CoA (M00831)
Kedarcidin 2-aza-3-chloro-beta-tyrosine moiety biosynthesis, azatyrosine => 2-aza-3-chloro-beta-tyrosyl-PCP (M00832)
Calicheamicin biosynthesis, calicheamicinone => calicheamicin (M00833)
Acarbose biosynthesis, sedoheptulopyranose-7P => acarbose (M00814)
Rebeccamycin biosynthesis, tryptophan => rebeccamycin (M00789)
Siroheme biosynthesis, glutamyl-tRNA => siroheme (M00846)
Heme biosynthesis, archaea, siroheme => heme (M00847)
Cycloserine biosynthesis, arginine/serine => cycloserine (M00785)
Fumitremorgin alkaloid biosynthesis, tryptophan + proline => fumitremorgin C/A (M00786)
Pyrrolnitrin biosynthesis, tryptophan => pyrrolnitrin (M00790)
dTDP-6-deoxy-D-allose biosynthesis (M00794)
dTDP-D-mycaminose biosynthesis (M00796)
dTDP-D-desosamine biosynthesis (M00797)
dTDP-L-mycarose biosynthesis (M00798)
dTDP-L-oleandrose biosynthesis (M00799)
dTDP-L-olivose biosynthesis (M00801)
dTDP-D-forosamine biosynthesis (M00802)
dTDP-D-angolosamine biosynthesis (M00803)
Pentalenolactone biosynthesis, farnesyl-PP => pentalenolactone (M00819)
Undecylprodigiosin biosynthesis, L-proline => undecylprodigiosin (M00838)
dTDP-L-Rha biosynthesis, Glc-1P => dTDP-L-Rha (M00793)
dTDP-L-megosamine biosynthesis (M00800)
Kanosamine biosynthesis, glucose-6P => kanosamine (M00877)
Lovastatin biosynthesis, malonyl-CoA => lovastatin acid (M00893)
Staurosporine biosynthesis, tryptophan => staurosporine (M00805)
C-1027 benzoxazolinate moiety biosynthesis, chorismate => benzoxazolinyl-CoA (M00826)
Calicheamicin orsellinate moiety biosynthesis, malonyl-CoA => orsellinate-ACP => 5-iodo-2,3-dimethoxyorsellinate-ACP (M00834)
Pyocyanine biosynthesis, chorismate => pyocyanine (M00835)
Puromycin biosynthesis, ATP => puromycin (M00889)
Prodigiosin biosynthesis, L-proline => prodigiosin (M00837)
Aurachin biosynthesis, anthranilate => aurachin A (M00848)
Validamycin A biosynthesis, sedoheptulopyranose-7P => validamycin A (M00815)
Bacilysin biosynthesis, prephenate => bacilysin (M00787)
Terpentecin biosynthesis, GGAP => terpentecin (M00788)
Staphyloferrin B biosynthesis, L-serine => staphyloferrin B (M00875)
Staphyloferrin A biosynthesis, L-ornithine => staphyloferrin A (M00876)
Cannabidiol biosynthesis, malonyl-CoA => cannabidiol/dronabinol (M00894)
Phenylalanine biosynthesis, chorismate => arogenate => phenylalanine (M00910)
dTDP-beta-L-noviose biosynthesis (M00795)
Violacein biosynthesis, tryptophan => violacein (M00808)
Ditryptophenaline biosynthesis, tryptophan + phenylalanine => ditryptophenaline (M00891)
Gibberellin A12 biosynthesis, plants, GAPP => GA12 (M00927)
Flavanone biosynthesis, p-coumaroyl-CoA => liquiritigenin (M00940)
Fumagillin biosynthesis, farnesyl-PP => fumagillin (M00969)
QS-7 biosynthesis, 2,3-epoxysqualene => QS-7 (M00971)
Sanguinarine biosynthesis, (S)-reticuline => sanguinarine (M00945)
Betacyanin biosynthesis, L-tyrosine => amaranthin (M00961)
Phytosterol biosynthesis, squalene 2,3-epoxide => campesterol/sitosterol (M00917)
Aflatoxin biosynthesis, malonyl-CoA => aflatoxin B1 (M00937)
Fumiquinazoline biosynthesis, tryptophan + alanine + anthranilate => fumiquinazoline (M00901)
Podophyllotoxin biosynthesis, coniferyl alcohol => podophyllotoxin (M00902)
Fosfomycin biosynthesis, phosphoenolpyruvate => fosfomycin (M00903)
Dapdiamides biosynthesis, L-2,3-diaminopropanoate => dapdiamide A/B/C (M00904)
Ethynylserine biosynthesis, lysine => ethynylserine (M00906)
Phylloquinone biosynthesis, chorismate (+ phytyl-PP) => phylloquinol (M00932)
Plastoquinone biosynthesis, homogentisate + solanesyl-PP => plastoquinol (M00933)
Benzoxazinoid biosynthesis, indoleglycerol phosphate => DIMBOA-glucoside (M00952)
Mugineic acid biosynthesis, methionine => 3-epihydroxymugineic acid (M00953)
Reticuline biosynthesis, dopamine + 4HPAA => (S)-reticuline (M00943)
Grixazone biosynthesis, aspartate 4-semialdehyde => grixazone B (M00905)
Crocin biosynthesis, crocetin => crocin (M00900)
Mycinamicin biosynthesis, malonyl-CoA + methylmalonyl-CoA => protomycinolide IV => mycinamicin II (M00934)
Cremeomycin biosynthesis, aspartate/3,4-AHBA => cremeomycin (M00951)
Chanoclavine aldehyde biosynthesis, tryptophan => chanoclavine-I aldehyde (M00963)
Aerobactin biosynthesis, lysine => aerobactin (M00918)
Melatonin biosynthesis, plants, tryptophan => serotonin => melatonin (M00936)
Psilocybin biosynthesis, tryptophan => psilocybin (M00962)
Fumigaclavine biosynthesis, chanoclavine-I aldehyde => fumigaclavine C (M00964)
Cyclooctatin biosynthesis, dimethylallyl-PP + isopentenyl-PP => cyclooctatin (M00921)
Isoflavone biosynthesis, liquiritigenin/naringenin => daidzein/genistein (M00941)
Pterocarpan biosynthesis, daidzein => medicarpin (M00942)
Gibberellin A4/A1 biosynthesis, plants, GA12/GA53 => GA4/GA1 (M00928)
Gibberellin A1 biosynthesis, GGPP => GA1 (M00929)
Morphine biosynthesis, (S)-reticuline => morphine (M00944)
Noscapine biosynthesis, (S)-reticuline => noscapine (M00946)
Ubiquinone biosynthesis, O2-independent, prokaryotes, chorismate (+ polyprenyl-PP) => ubiquinol (M00989)
Vinblastine biosynthesis, geissoschizine => vinblastine (M00965)
Bacterioruberin biosynthesis, archaea, lycopene => bacterioruberin (M01041)
Ergothioneine biosynthesis, fungi, histidine => ergothioneine (M01061)
Deferoxamine biosynthesis, lysine => deferoxamine E/B (M01053)
Schizokinen biosynthesis, glutamate => schizokinen (M01054)
Putrebactin biosynthesis, putrescine => putrebactin (M01055)
PQS (Pseudomonas quinolone signal) biosynthesis, anthranilate (+ octanoyl-CoA) => HHQ => PQS (M01065)
PQS (Pseudomonas quinolone signal) degradation, HHQ => PQS => anthranilate (M01066)
Vibrioferrin biosynthesis, serine + citrate => vibrioferrin (M01059)
Geissoschizine biosynthesis, tryptophan => geissoschizine (M00981)
Paerucumarin biosynthesis, tyrosine => paerucumarin (M01068)
Ergothioneine anaerobic biosynthesis, histidine => ergothioneine (M01063)
Spirilloxanthin biosynthesis, bacteria, lycopene => spirilloxanthin (M01039)
Lutein biosynthesis, plants, lycopene => lutein (M01040)
Ferricrocin biosynthesis, ornithine => ferricrocin (M01070)
Fusarinine C biosynthesis, ornithine => fusarinine C (M01071)
Alcaligin biosynthesis, putrescine => alcaligin (M01056)
Rhizoferrin biosynthesis, ornithine + citrate => rhizoferrin (M01057)
Achromobactin biosynthesis, serine + citrate => achromobactin (M01058)
Guanitoxin biosynthesis, arginine => guanitoxin (M01067)
Mescaline biosynthesis, tyrosine => mescaline (M01072)
Ajmaline biosynthesis, geissoschizine => ajmaline (M00979)
Ergothioneine biosynthesis, bacteria, histidine => ergothioneine (M01062)
Ornithine-ammonia cycle (M00978)
Petrobactin biosynthesis, spermidine => petrobactin (M01060)
Astaxanthin biosynthesis, beta-carotene => astaxanthin (M01044)
Staphyloxanthin biosynthesis, bacteria, farnesyl-PP => staphyloxanthin (M01038)
Xanthophyll cycle (M01046)
Zeaxanthin biosynthesis, lycopene => beta-carotene => zeaxanthin (M01045)
Strychnine biosynthesis, geissoschizine => strychnine (M00980)
Neurosporaxanthin biosynthesis, fungi, lycopene => neurosporaxanthin (M01042)
Okenone biosynthesis, bacteria, lycopene => okenone (M01043)
Aetokthonotoxin biosynthesis, tryptophan => aetokthonotoxin (M01073)

Related pathways:
Glycolysis / Gluconeogenesis (map00010)
Citrate cycle (TCA cycle) (map00020)
Pentose phosphate pathway (map00030)
Ascorbate and aldarate metabolism (map00053)
Cutin, suberine and wax biosynthesis (map00073)
Mycolic acid biosynthesis (map00074)
Steroid biosynthesis (map00100)
Ubiquinone and other terpenoid-quinone biosynthesis (map00130)
Arginine biosynthesis (map00220)
Purine metabolism (map00230)
Caffeine metabolism (map00232)
Alanine, aspartate and glutamate metabolism (map00250)
Tetracycline biosynthesis (map00253)
Aflatoxin biosynthesis (map00254)
Glycine, serine and threonine metabolism (map00260)
Monobactam biosynthesis (map00261)
Cysteine and methionine metabolism (map00270)
Valine, leucine and isoleucine degradation (map00280)
Valine, leucine and isoleucine biosynthesis (map00290)
Lysine biosynthesis (map00300)
Penicillin and cephalosporin biosynthesis (map00311)
Clavulanic acid biosynthesis (map00331)
Carbapenem biosynthesis (map00332)
Prodigiosin biosynthesis (map00333)
Histidine metabolism (map00340)
Tryptophan metabolism (map00380)
Phenylalanine, tyrosine and tryptophan biosynthesis (map00400)
Novobiocin biosynthesis (map00401)
Benzoxazinoid biosynthesis (map00402)
Indole diterpene alkaloid biosynthesis (map00403)
Staurosporine biosynthesis (map00404)
Phenazine biosynthesis (map00405)
Phosphonate and phosphinate metabolism (map00440)
Cyanoamino acid metabolism (map00460)
Starch and sucrose metabolism (map00500)
Streptomycin biosynthesis (map00521)
Biosynthesis of 12-, 14- and 16-membered macrolides (map00522)
Polyketide sugar unit biosynthesis (map00523)
Neomycin, kanamycin and gentamicin biosynthesis (map00524)
Acarbose and validamycin biosynthesis (map00525)
Glycerolipid metabolism (map00561)
Glycerophospholipid metabolism (map00564)
alpha-Linolenic acid metabolism (map00592)
Glyoxylate and dicarboxylate metabolism (map00630)
Butanoate metabolism (map00650)
Riboflavin metabolism (map00740)
Pantothenate and CoA biosynthesis (map00770)
Porphyrin metabolism (map00860)
Terpenoid backbone biosynthesis (map00900)
Indole alkaloid biosynthesis (map00901)
Monoterpenoid biosynthesis (map00902)
Diterpenoid biosynthesis (map00904)
Brassinosteroid biosynthesis (map00905)
Carotenoid biosynthesis (map00906)
Zeatin biosynthesis (map00908)
Sesquiterpenoid and triterpenoid biosynthesis (map00909)
Phenylpropanoid biosynthesis (map00940)
Flavonoid biosynthesis (map00941)
Anthocyanin biosynthesis (map00942)
Isoflavonoid biosynthesis (map00943)
Flavone and flavonol biosynthesis (map00944)
Stilbenoid, diarylheptanoid and gingerol biosynthesis (map00945)
Isoquinoline alkaloid biosynthesis (map00950)
Tropane, piperidine and pyridine alkaloid biosynthesis (map00960)
Betalain biosynthesis (map00965)
Glucosinolate metabolism (map00966)
Biosynthesis of various siderophores (map00975)
Biosynthesis of various alkaloids (map00996)
Biosynthesis of various other secondary metabolites (map00997)
Biosynthesis of various antibiotics (map00998)
Biosynthesis of various plant secondary metabolites (map00999)
Biosynthesis of ansamycins (map01051)
Type I polyketide structures (map01052)
Biosynthesis of siderophore group nonribosomal peptides (map01053)
Biosynthesis of vancomycin group antibiotics (map01055)
Biosynthesis of type II polyketide backbone (map01056)
Biosynthesis of type II polyketide products (map01057)
Biosynthesis of enediyne antibiotics (map01059)
